MNXR171350: reaction in the MetaNetX namespace

Reaction: H2O2 + D-cellopentaono-1,5-lactone = O2 + beta-cellopentaose
Mass and charge balanced.
Compounds:
- H2O2 (MNXM732620; chebi:16240), H2O2, charge 0, SMILES [H]OO[H]
- D-cellopentaono-1,5-lactone (MNXM747010; chebi:143173), C30H50O26, charge 0, SMILES O=C1O[C@H](CO)[C@@H](O[C@@H]2O[C@H](CO)[C@@H](O[C@@H]3O[C@H](CO)[C@@H](O[C@@H]4O[C@H](CO)[C@@H](O[C@@H]5O[C@H](CO)[C@@H](O)[C@H](O)[C@H]5O)[C@H](O)[C@H]4O)[C@H](O)[C@H]3O)[C@H](O)[C@H]2O)[C@H](O)[C@H]1O
- O2 (MNXM735438; chebi:15379), O2, charge 0, SMILES O=O
- beta-cellopentaose (MNXM736140; chebi:49536), C30H52O26, charge 0, SMILES OC[C@H]1O[C@@H](O[C@H]2[C@H](O)[C@@H](O)[C@H](O[C@H]3[C@H](O)[C@@H](O)[C@H](O[C@H]4[C@H](O)[C@@H](O)[C@H](O[C@H]5[C@H](O)[C@@H](O)[C@H](O)O[C@@H]5CO)O[C@@H]4CO)O[C@@H]3CO)O[C@@H]2CO)[C@H](O)[C@@H](O)[C@@H]1O

The same reaction in each source database:
- Rhea 59664: D-cellopentaose + O2 = D-cellopentaono-1,5-lactone + H2O2
